zinc finger protein RME1
KEGG ortholog K09235
Symbol: RME1

[Pathways]
* Meiosis - yeast (map04113)

[Functional classification]
* KEGG Orthology (KO) > Brite Hierarchies > Protein families: genetic information processing > Transcription factors
* Transcription factors > Eukaryotic type > Zinc finger > Cys2His2 others

[Genes in model organisms]
* Saccharomyces cerevisiae (budding yeast): RME1

[References]
* Blumental-Perry A et al. Repression and activation domains of RME1p structurally overlap, but differ in genetic requirements. Mol Biol Cell 13:1709-21 (2002) doi:10.1091/mbc.01-09-0468
* Covitz PA and Mitchell AP. Repression by the yeast meiotic inhibitor RME1. Genes Dev 7:1598-608 (1993) PMID:8339935
